Organism: Homo sapiens
Source: TCDB, family

Members (3):
1. TTYH1, TTYH2, TTYH3

Category: Anion Channel Tweety (Tweety)